A compound

[Properties]
* Formula: C12H20NO4S2R

[Reactions]
* 2-Oxoglutarate + Enzyme N6-(lipoyl)lysine <=> this compound + CO2 (R01700, EC 1.2.4.2)
* Succinyl-CoA + Enzyme N6-(dihydrolipoyl)lysine <=> CoA + this compound (R02570, EC 2.3.1.61)
* 3-Carboxy-1-hydroxypropyl-ThPP + Enzyme N6-(lipoyl)lysine <=> this compound + Thiamin diphosphate (R03316, EC 1.2.4.2)

[Pathways]
* Citrate cycle (TCA cycle) (map00020)
* Lipoic acid metabolism (map00785)

[Modules]
* Citrate cycle (TCA cycle, Krebs cycle) (M00009)
* Citrate cycle, second carbon oxidation, 2-oxoglutarate => oxaloacetate (M00011)

This compound is [Dihydrolipoyllysine-residue succinyltransferase] S-succinyldihydrolipoyllysine.
KEGG compound C16254
Also called: S-Succinyldihydrolipoamide-E; Enzyme N6-(S-succinyldihydrolipoyl)lysine

[Comment]
* Generic compound in reaction hierarchy
* The succinyl thioester of the reduced lipoyllysine residue in dihydrolipoyllysine-residue succinyltransferase [EC:2.3.1.61].

[Cross-references]
* PubChem: 47205562
